# The Agrobacterial VirE2 Target Host Cell Membrane Anion Channel (VirE2) Family (TC 1.C.55)

Transporter Classification Database family. Class 1: Channels/Pores; subclass 1.C: Pore-Forming Toxins (Proteins and Peptides). 1 transport systems.

1.C.55.1.1  VirE2 anion-selective channel Bacteria VirE2 of Agrobacterium tumefaciens (P0A3W8)
Substrates: anion, deoxyribonucleic acid
Protein: virE2 (P0A3W8) - Single-strand DNA-binding protein - Agrobacterium tumefaciens - Secreted
PMIDs: 3547330, 2832362, 8637884, 1615325
Pfam: PF07229